Reaction: H+ + NADPH + O2 + (R,S)-Scoulerine <-> H2O + NADP+ + (S)-Nandinine (SABIO-RK)

Eschscholzia californica: (S)-nandinine synthase (EC 1.14.19.73), CYP719A2 (Q50LH3). Source: Molecular cloning and characterization of methylenedioxy bridge-forming enzymes involved in stylopine biosynthesis in Eschscholzia californica (PMID 17250743).
  O2 + (R,S)-Scoulerine + NADPH + H+ => (S)-Nandinine + H2O + NADP+